Cetuximab in the treatment of colorectal cancer.
Evolving role of cetuximab in the treatment of colorectal cancer. Gunter Schuch, et al. Cancer Manag Res. 2009;1:79-88. PMC3004666, F1

Simplified EGFR-signaling pathway. Ligands are EGF, TGF-β, ER, and AR. The two main pathways are the PI3K/AKT/mTOR and RAS/RAF/MAPK cascades. The IGF1 receptor can dimerize with EGFR and activate EGFR signaling. Alternatively, downstream crosstalk between signaling cascades may occur. Alterations of downstream effectors known to interfere with EGFR signaling are marked in red.Abbreviations: AR, amphiregulin; EGF, epidermal growth factor; EGFR, epidermal growth factor receptor; ER, epiregulin; IGF1, insulin-like growth factor-1; TGF-β, transforming growth factor-β.

Text mining of the figure suggests these Homo sapiens genes: AR, EGF, IGF1R, PTEN, BAD, MTOR
